Reactions and enzymes of one metabolic pathway
1. succinate + menaquinone + 2 H+[side 1] = fumarate + menaquinol + 2 H+[side 2]
   enzyme: succinate dehydrogenase (electrogenic, proton-motive force generating) (EC 7.1.1.12); succinate dehydrogenase (EC 1.3.5.1) [Homo sapiens SDHA, SDHB; Mus musculus Sdha, Sdhb; Saccharomyces cerevisiae S288C SDH1, SDH2, YJL045W; Escherichia coli K-12 frdA, frdB, sdhA, sdhB; Arabidopsis thaliana SDH1-1, SDH1-2, SDH2-1, SDH2-2, SDH2-3; Bacillus subtilis subsp. subtilis str. 168 sdhA, sdhB]
   note: Menaquinone is a poor electron acceptor from succinate and this reaction is energetically unfavourable. Succinate:menaquinone oxidoreductase activity is specifically inhibited by agents which dissipate the membrane potential implicating the proton gradient as a driving force. In this model the protons for menaquinone reduction are taken up from the periplasm, the protons liberated upon succinate oxidation are released to the cytoplasm and both reactions are linked by the transfer of electrons through the enzyme |CITS: [9799121]| (see also |CITS: [17154542]|); natural substrates
   ids: MetaCyc R601-RXN,RXN-21394; SABIO-RK 7838; BRENDA BR53482
2. vitamin K2 + NADH = reduced vitamin K2 + NAD+
   enzyme:  (EC 1.6.5); NAD(P)H dehydrogenase (quinone) (EC 1.6.5.2) [Homo sapiens NQO1; Mus musculus Nqo1; Escherichia coli K-12 chrR, kefF, kefG, nfsB, wrbA, qorB; Arabidopsis thaliana FQR1, At4g27270, At4g36750, At5g58800, NQR]; NADH:quinone reductase (non-electrogenic) (EC 1.6.5.9) [Saccharomyces cerevisiae S288C NDE1, NDE2, NDI1; Escherichia coli K-12 ndh; Arabidopsis thaliana NDA1, NDA2, NDB1, NDB2, NDB3, NDB4, NDC1]; NADH:ubiquinone reductase (H+-translocating) (EC 7.1.1.2) [Homo sapiens NDUFS1, NDUFS2, NDUFS3, NDUFS7, NDUFS8, NDUFV1, NDUFV2, MT-ND1, MT-ND2, MT-ND3, MT-ND4L, MT-ND4; Mus musculus Ndufs1, Ndufs2, Ndufs3, Ndufs7, Ndufs8, Ndufv1, Ndufv2, Mtnd1, mt-Nd2, mt-Nd3, Mtnd4l, Mtnd4; Arabidopsis thaliana At1g79010, At1g16700, EMB1467, NAD7, NAD9, At5g11770, At5g08530, At4g02580, ND1, ND2, ND3, ND4L; Bacillus subtilis subsp. subtilis str. 168 ahpF]; NADH:ubiquinone reductase (Na+-transporting) (EC 7.2.1.1)
   note: natural substrates
   ids: KEGG R02964; MetaCyc RXN-20991,RXN0-5388,RXN0-7123; BRENDA BS260199_WOP,BS389339
Gene names in square brackets are Swiss-Prot proteins with that EC number.

Pathway: NADH to fumarate electron transfer (MetaCyc pathway; reactions matched in BKMS-react)